Organism: Homo sapiens
Source: Exocarta, tissue

Members (3):
- HIF1A, PDCD6IP, TSG101

Category: Kidney cancer cells